Organism: Homo sapiens
Source: PhosphoSitePlus kinase-substrate dataset
Notation: residue and position, then seven residues on each side, with modifiable residues in lower case

Substrates (1):
- CCAR1 (cell division cycle and apoptosis regulator 1): S343 RKRsRERsPRRERER (in vivo)

Kinase: DCLK1 (doublecortin like kinase 1)
